The role of microRNAs in the regulation of ‘tumor suppressor’ pathways in Drosophila
miRNAs: Miracle or Mirage?. Thomas Andl. Organogenesis. 2007 Jan-Mar;3(1):25-33. PMC2649616, Figure 3

Model for the role of microRNAs in the regulation of ‘tumor suppressor’ pathways in Drosophila. The miRNA bantam is a key target of the transcriptional regulator Yorkie. Yorkie is under tight control of the Hippo pathway that consists of merlin and expanded at the membrane integrating signals from an unknown transmembrane receptor. In certain cell types in Drosophila, expanded mRNA is regulated by miR-278. Warts and Mats transduce the signal from Merlin/Expanded and Hippo/Salvador. Warts and Mats are also elements of Fat/Dachsous signaling (another Drosophila tumor suppressor pathway) through Dachs. Fat also can interfere with canonical Wnt signaling and activate noncanonical Wnt signaling. This could theoretically occur via the inactivation of Yorkie and Bantam: one of Bantam's target mRNAs is Hid, which has been shown to inhibit canonical Wnt signaling.

Automatic matches of the figure's words to Drosophila melanogaster gene names (unchecked): mir-278, mats, hid, Mad, Diap1
